Increase, Glycolysis leads to Decrease, Glucose pool
Key event relationship 2794, AOP-Wiki
Upstream event: Increase, Glycolysis
Downstream event: Decrease, Glucose pool

Part of:
- Uncoupling of oxidative phosphorylation leading to growth inhibition via glucose depletion (AOP 267)